The Reversible Photo-gated Acylhydrazone-containing Crown Ether Triad Transmembrane Channel (PAH-CET) Family (TC 1.D.76)
============================================================

Transporter Classification Database family. Class 1: Channels/Pores; subclass 1.D: Non-Ribosomally Synthesized Channels.

Zhou et al. 2017 have prepared a crown ether triad containing acylhydrazone units. In solution, the triad can self-assemble linearly to form an organogel. UV light-induced E/Z isomerization of the C[double bond, length as m-dash]N bond of the acylhydrazone unit, and this endowed the assembly with photo-sensitivity. The triad is able to insert into lipid bilayers to form supramolecular transmembrane channels, which show transport selectivity for NH4+ over K+. The channels exhibit photo-gating properties. Transport via the channel could be reversibly switched off and on by irradiation with alternating 320 and 365 nm UV light as supported by conductance measurements (Zhou et al. 2017).